Ortholog: small regulatory RNA DsrA
KEGG ortholog K18502
Symbol: dsrA

Pathways:
Biofilm formation - Escherichia coli (map02026)

Functional classification:
KEGG Orthology (KO) > Brite Hierarchies > Protein families: genetic information processing > Messenger RNA biogenesis
KEGG Orthology (KO) > Brite Hierarchies > RNA family > Non-coding RNAs
Messenger RNA biogenesis > Prokaryotic type > Bacterial mRNA degradation factors > Other RNA degradation factors > Bacterial Small RNA Regulators
Non-coding RNAs > Other RNA > Unclassified

Genes in model organisms:
Escherichia coli K-12 MG1655: dsrA

References:
Cayrol B et al. Auto-assembly of E. coli DsrA small noncoding RNA: Molecular characteristics and functional consequences. RNA Biol 6:434-45 (2009) PMID:19535898
